Organism: Pseudomonas aeruginosa PAO1
Location: Cytoplasmic
General function: carbon utilization, cellular catabolic process, xylulose metabolic process, carbohydrate metabolic process
Specific function: acetyl-CoA C-acyltransferase activity, phosphotransferase activity, alcohol group as acceptor, xylulokinase activity

Protein: xylulose kinase (mtlY, PA2343)